Automatic matches of the figure's words to Homo sapiens gene names (unchecked): STAT1, RAF1, SRC, AKT1, NFKB1, ARRB2, RAE1, PRKCD

Caption: KEGG pathway enrichment analysis in signalling pathways. A, The map of the chemokine signalling pathway. B, The map of the TNF signalling pathway
Paper: Inferring immune‐associated signatures based on a co‐expression network in Guillain‐Barré syndrome. Xiaoming Zhang, et al. Cell Prolif. 2019 Jul;52(4):e12634. PMC6668984, F6
Pathway figure: KEGG pathway enrichment analysis in signalling pathways
